Gap Junction-forming Innexin (Innexin)
Organism: Homo sapiens
Source: TCDB, family

Members (9):
LRRC59, LRRC8A, LRRC8B, LRRC8C, LRRC8D, LRRC8E, PANX1, PANX2, PANX3